Reactions and enzymes of one metabolic pathway
- oxoglutarate dehydrogenase (succinyl-transferring) (EC 1.2.4.2) [Homo sapiens OGDH, OGDHL; Mus musculus Ogdh; Saccharomyces cerevisiae S288C KGD1; Escherichia coli K-12 sucA; Bacillus subtilis subsp. subtilis str. 168 odhA]: 2-oxoglutarate + [2-oxoglutarate dehydrogenase E2 protein] N6-lipoyl-L-lysine + H+ = [2-oxoglutarate dehydrogenase E2 protein] N6-S-succinyldihydrolipoyl-L-lysine + CO2
   note: natural substrates, protein
   ids: MetaCyc 2OXOGLUTDECARB-RXN
- dihydrolipoyl dehydrogenase (EC 1.8.1.4) [Homo sapiens DLD; Mus musculus Dld; Saccharomyces cerevisiae S288C LPD1; Escherichia coli K-12 lpdA; Arabidopsis thaliana LPD1, LPD2; Bacillus subtilis subsp. subtilis str. 168 pdhD, bfmBC, acoL]: [2-oxoglutarate dehydrogenase E2 protein] N6-dihydrolipoyl-L-lysine + NAD+ = [2-oxoglutarate dehydrogenase E2 protein] N6-lipoyl-L-lysine + NADH + H+
   note: A flavoprotein (FAD). A component of the multienzyme 2-oxo-acid dehydrogenase complexes. In the pyruvate dehydrogenase complex, it binds to the core of |FRAME: RXN0-1133 "EC 2.3.1.12, dihydrolipoyllysine-residue acetyltransferase"|, and catalyses oxidation of its dihydrolipoyl groups. It plays a similar role in the oxoglutarate and 3-methyl-2-oxobutanoate dehydrogenase complexes. Another substrate is the dihydrolipoyl group in the H-protein of the glycine-cleavage system (click here for diagram), in which it acts, together with |FRAME: GCVP-RXN "EC 1.4.4.2, glycine dehydrogenase (decarboxylating)"|, and |FRAME: GCVT-RXN "EC 2.1.2.10, aminomethyltransferase"|, to break down glycine. It can also use free dihydrolipoate, dihydrolipoamide or dihydrolipoyllysine as substrate. This enzyme was first shown to catalyse the oxidation of NADH by methylene blue; this activity was called diaphorase. The glycine cleavage system is composed of four components that only loosely associate: the P protein (|FRAME: GCVP-RXN "EC 1.4.4.2"|), the T protein (|FRAME: GCVT-RXN "EC 2.1.2.10"|), the L protein (|FRAME: 1.8.1.4-RXN "EC 1.8.1.4"|) and the lipoyl-bearing H protein |CITS: [15642479]|.; natural substrates, protein
   ids: MetaCyc RXN-7716
- dihydrolipoyllysine-residue succinyltransferase (EC 2.3.1.61) [Homo sapiens DLST; Mus musculus Dlst; Saccharomyces cerevisiae S288C KGD2; Escherichia coli K-12 sucB; Arabidopsis thaliana At5g55070, At4g26910; Bacillus subtilis subsp. subtilis str. 168 odhB]: succinyl-CoA + [2-oxoglutarate dehydrogenase E2 protein] N6-dihydrolipoyl-L-lysine = coenzyme A + [2-oxoglutarate dehydrogenase E2 protein] N6-S-succinyldihydrolipoyl-L-lysine
   note: natural substrates, protein
   ids: MetaCyc RXN0-1147
Gene names in square brackets are Swiss-Prot proteins with that EC number.

Pathway: 2-oxoglutarate decarboxylation to succinyl-CoA (MetaCyc pathway; reactions matched in BKMS-react)